Thiamine diphosphate biosynthesis in Paraburkholderia phytofirmans (strain DSM 17436 / LMG 22146 / PsJN) (Burkholderia phytofirmans)

Class: Cofactor biosynthesis

Member: Phosphomethylpyrimidine synthase, gene thiC (Bphyt_2670), UniProt B2SXY6, EC 4.1.99.17
  5-amino-1-(5-phospho-beta-D-ribosyl)imidazole + S-adenosyl-L-methionine = 4-amino-2-methyl-5-(phosphooxymethyl)pyrimidine + CO + 5'-deoxyadenosine + formate + L-methionine + 3 H(+) [RHEA:24840]
  Cofactors: [4Fe-4S] cluster
  Evidence for the pathway: by sequence model
